One subsystem of Parageobacillus thermoglucosidasius NCIMB 11955 genome-scale model (BioModels BIOMD0000001084), a genome-scale metabolic model of Parageobacillus thermoglucosidasius: 1 reaction and 3 genes.

1. Urea amidohydrolase, EC 3.5.1.5
   H2O + 2 H+ + Urea -> 2 Ammonium + CO2  (cytosol)
   Genes: RTMO01680 or RTMO01679 or RTMO01678

Genes: RTMO01680, RTMO01679, RTMO01678

Subsystem: 00791 - Atrazine degradation